Dextran Sulfate (part 14 of 16)
Mus musculus, Comparative Toxicogenomics Database, MeSH D016264

- neohesperidin inhibits the reaction [[Azoxymethane co-treated with Dextran Sulfate] results in increased expression of VEGFA protein] (PMID 39547268)
- [titanium dioxide co-treated with Azoxymethane co-treated with Dextran Sulfate] results in decreased expression of VEGFC mRNA (PMID 29950665)
- [titanium dioxide co-treated with Azoxymethane co-treated with Dextran Sulfate] results in decreased expression of VEGFD mRNA (PMID 29950665)
- 7-hydroxyl-1-methylindole-3-acetonitrile inhibits the reaction [Dextran Sulfate results in increased expression of VIM protein] (PMID 36543318)
- [Azoxymethane co-treated with Dextran Sulfate] results in increased expression of VIM protein (PMID 34273909)
- [titanium dioxide co-treated with Azoxymethane co-treated with Dextran Sulfate] results in decreased expression of VIM mRNA (PMID 29950665)
- [titanium dioxide co-treated with Azoxymethane co-treated with Dextran Sulfate] results in increased expression of VIPR1 mRNA (PMID 29950665)
- [titanium dioxide co-treated with Azoxymethane co-treated with Dextran Sulfate] results in decreased expression of VMN1R42 mRNA (PMID 29950665)
- [titanium dioxide co-treated with Azoxymethane co-treated with Dextran Sulfate] results in decreased expression of VMN1R43 mRNA (PMID 29950665)
- [titanium dioxide co-treated with Azoxymethane co-treated with Dextran Sulfate] results in decreased expression of VMN1R47 mRNA (PMID 29950665)
- [titanium dioxide co-treated with Azoxymethane co-treated with Dextran Sulfate] results in decreased expression of VMN1R56 mRNA (PMID 29950665)
- [titanium dioxide co-treated with Azoxymethane co-treated with Dextran Sulfate] results in decreased expression of VMN1R62 mRNA (PMID 29950665)
- [titanium dioxide co-treated with Azoxymethane co-treated with Dextran Sulfate] results in decreased expression of VMN1R63 mRNA (PMID 29950665)
- evodiamine inhibits the reaction [Dextran Sulfate results in decreased expression of VPS26C protein] (PMID 35362542)
- evodiamine inhibits the reaction [Dextran Sulfate results in increased expression of WASL protein] (PMID 35362542)
- evodiamine inhibits the reaction [Dextran Sulfate results in increased expression of WDR5 protein] (PMID 35362542)
- [Benzo(a)pyrene co-treated with Dextran Sulfate] results in increased expression of WIF1 mRNA (PMID 26271895)
- [Benzo(a)pyrene co-treated with Dextran Sulfate] results in increased expression of WIF1 protein (PMID 26271895)
- celastrol inhibits the reaction [[Dextran Sulfate co-treated with Azoxymethane] results in increased expression of WIF1 mRNA] (PMID 31715269)
- [Dextran Sulfate co-treated with Azoxymethane] results in increased expression of WIF1 mRNA (PMID 31715269)
- [Benzo(a)pyrene co-treated with Dextran Sulfate] results in increased expression of WNK1 mRNA (PMID 26271895)
- [titanium dioxide co-treated with Azoxymethane co-treated with Dextran Sulfate] results in increased expression of WNK4 mRNA (PMID 29950665)
- celastrol inhibits the reaction [[Dextran Sulfate co-treated with Azoxymethane] results in increased expression of WNT10A mRNA] (PMID 31715269)
- [Dextran Sulfate co-treated with Azoxymethane] results in increased expression of WNT10A mRNA (PMID 31715269)
- [titanium dioxide co-treated with Azoxymethane co-treated with Dextran Sulfate] results in decreased expression of WNT2 mRNA (PMID 29950665)
- [titanium dioxide co-treated with Azoxymethane co-treated with Dextran Sulfate] results in increased expression of WNT2B mRNA (PMID 29950665)
- celastrol inhibits the reaction [[Dextran Sulfate co-treated with Azoxymethane] results in increased expression of WNT3 mRNA] (PMID 31715269)
- [Dextran Sulfate co-treated with Azoxymethane] results in increased expression of WNT3 mRNA (PMID 31715269)
- celastrol inhibits the reaction [[Dextran Sulfate co-treated with Azoxymethane] results in increased expression of WNT6 mRNA] (PMID 31715269)
- [Dextran Sulfate co-treated with Azoxymethane] results in increased expression of WNT6 mRNA (PMID 31715269)
- celastrol inhibits the reaction [[Dextran Sulfate co-treated with Azoxymethane] results in increased expression of WNT7B mRNA] (PMID 31715269)
- [Dextran Sulfate co-treated with Azoxymethane] results in increased expression of WNT7B mRNA (PMID 31715269)
- [titanium dioxide co-treated with Azoxymethane co-treated with Dextran Sulfate] results in increased expression of XCL1 mRNA (PMID 29950665)
- [titanium dioxide co-treated with Azoxymethane co-treated with Dextran Sulfate] results in increased expression of XCR1 mRNA (PMID 29950665)
- evodiamine inhibits the reaction [Dextran Sulfate results in decreased expression of XDH protein] (PMID 35362542)
- Aspirin inhibits the reaction [[Azoxymethane co-treated with Dextran Sulfate] results in increased expression of XIAP protein] (PMID 25449198)
- [Azoxymethane co-treated with Dextran Sulfate] results in increased expression of XIAP protein (PMID 25449198)
- Camptothecin inhibits the reaction [[Azoxymethane co-treated with Dextran Sulfate] results in increased expression of XIAP protein] (PMID 25449198)
- Plant Extracts inhibits the reaction [[Azoxymethane co-treated with Dextran Sulfate] results in increased expression of XIAP protein] (PMID 25449198)
- evodiamine inhibits the reaction [Dextran Sulfate results in increased expression of XPNPEP1 protein] (PMID 35362542)
- [titanium dioxide co-treated with Azoxymethane co-treated with Dextran Sulfate] results in increased expression of XPNPEP2 mRNA (PMID 29950665)
- [Dextran Sulfate co-treated with bisphenol A] results in decreased expression of YWHAQ protein (PMID 35999755)
- evodiamine inhibits the reaction [Dextran Sulfate results in decreased expression of ZBP1 protein] (PMID 35362542)
- Erianin inhibits the reaction [Dextran Sulfate results in decreased expression of ZC3H18 protein] (PMID 32272095)
- evodiamine inhibits the reaction [Dextran Sulfate results in decreased expression of ZFP422 protein] (PMID 35362542)
- [titanium dioxide co-treated with Azoxymethane co-treated with Dextran Sulfate] results in increased expression of ZFYVE9 mRNA (PMID 29950665)
- evodiamine inhibits the reaction [Dextran Sulfate results in decreased expression of ZG16 protein] (PMID 35362542)
- evodiamine inhibits the reaction [Dextran Sulfate results in increased expression of ZMPSTE24 protein] (PMID 35362542)

Effects on cell and tissue processes:
- Dextran Sulfate results in decreased acid phosphatase activity, in Testis (PMID 28421826)
- gingerol inhibits the reaction [Dextran Sulfate results in decreased acid phosphatase activity], in Testis (PMID 28421826)
- Sulfasalazine inhibits the reaction [Dextran Sulfate results in decreased acid phosphatase activity], in Testis (PMID 28421826)
- Dextran Sulfate results in increased activation of protein kinase B activity, in Colon (PMID 32272095)
- Erianin inhibits the reaction [Dextran Sulfate results in increased activation of protein kinase B activity], in Colon (PMID 32272095)
- Sulfasalazine inhibits the reaction [Dextran Sulfate results in increased activation of protein kinase B activity], in Colon (PMID 32272095)
- Curcumin analog inhibits the reaction [Dextran Sulfate results in increased acute inflammatory response], in Colon (PMID 36156276)
- Dextran Sulfate results in increased acute inflammatory response, in Colon (PMID 36156276)
- Dextran Sulfate affects adenosine metabolic process, in Colon (PMID 37385329)
- [Dextran Sulfate affects adenosine metabolic process] which results in decreased abundance of Adenosine, in Colon (PMID 37385329)
- Dextran Sulfate results in increased ADP biosynthetic process, in Colon (PMID 30233416)
- Dexamethasone inhibits the reaction [Dextran Sulfate results in increased alkaline phosphatase activity], in Colon (PMID 25448682)
- Dextran Sulfate results in decreased alkaline phosphatase activity, in Testis (PMID 28421826)
- Dextran Sulfate results in increased alkaline phosphatase activity, in Colon (PMID 25448682)
- fraxinellone inhibits the reaction [Dextran Sulfate results in increased alkaline phosphatase activity], in Colon (PMID 25448682)
- gingerol inhibits the reaction [Dextran Sulfate results in decreased alkaline phosphatase activity], in Testis (PMID 28421826)
- Sulfasalazine inhibits the reaction [Dextran Sulfate results in decreased alkaline phosphatase activity], in Testis (PMID 28421826)
- Dextran Sulfate affects alkaloid metabolic process, in Testis (PMID 35093514)
- [Dextran Sulfate affects alkaloid metabolic process] which results in increased abundance of lupinine, in Testis (PMID 35093514)
- Dextran Sulfate affects amine metabolic process, in Testis (PMID 35093514)
- Dextran Sulfate affects amine metabolic process, in Urine (PMID 37385329)
- Dextran Sulfate affects amine metabolic process, in Colon (PMID 37385329)
- [Dextran Sulfate affects amine metabolic process] which results in decreased abundance of 1,3-dimethylbutylamine, in Testis (PMID 35093514)
- [Dextran Sulfate affects amine metabolic process] which results in decreased abundance of Betaine, in Testis (PMID 35093514)
- [Dextran Sulfate affects amine metabolic process] which results in decreased abundance of Phosphorylcholine, in Colon (PMID 37385329)
- [Dextran Sulfate affects amine metabolic process] which results in decreased abundance of trimethylamine, in Urine (PMID 37385329)
- [Dextran Sulfate affects amine metabolic process] which results in increased abundance of p-Hydroxyamphetamine, in Testis (PMID 35093514)
- Dextran Sulfate affects amino acid biosynthetic process, in Testis (PMID 35093514)
- [Dextran Sulfate affects amino acid biosynthetic process] which results in decreased abundance of 2-Aminoadipic Acid, in Testis (PMID 35093514)
- [Dextran Sulfate affects amino acid biosynthetic process] which results in decreased abundance of Arginine, in Testis (PMID 35093514)
- [Dextran Sulfate affects amino acid biosynthetic process] which results in decreased abundance of Glutamine, in Testis (PMID 35093514)
- [Dextran Sulfate affects amino acid biosynthetic process] which results in decreased abundance of Histidine, in Testis (PMID 35093514)
- [Dextran Sulfate affects amino acid biosynthetic process] which results in decreased abundance of Phenylalanine, in Testis (PMID 35093514)
- [Dextran Sulfate affects amino acid biosynthetic process] which results in decreased abundance of Tryptophan, in Testis (PMID 35093514)
- Dextran Sulfate affects amino acid metabolic process, in Colon (PMID 37385329)
- [Dextran Sulfate affects amino acid metabolic process] which results in increased abundance of Isoleucine, in Colon (PMID 37385329)
- [Dextran Sulfate affects amino acid metabolic process] which results in increased abundance of Leucine, in Colon (PMID 37385329)
- [Dextran Sulfate affects amino acid metabolic process] which results in increased abundance of Phenylalanine, in Colon (PMID 37385329)
- [Dextran Sulfate affects amino acid metabolic process] which results in increased abundance of Valine, in Colon (PMID 37385329)
- [Dextran Sulfate results in increased positive regulation of protein serine/threonine kinase activity] which results in increased AMP-activated protein kinase activity, in Colon, Intestinal Mucosa (PMID 31926917)
- Nicotine promotes the reaction [[Dextran Sulfate results in increased positive regulation of protein serine/threonine kinase activity] which results in increased AMP-activated protein kinase activity], in Colon, Intestinal Mucosa (PMID 31926917)
- 2-methyl-2H-pyrazole-3-carboxylic acid (2-methyl-4-o-tolylazophenyl)amide inhibits the reaction [alpinetin inhibits the reaction [Dextran Sulfate results in increased apoptotic process]], in Intestines, Epithelial Cells (PMID 31676321)
- alpinetin inhibits the reaction [Dextran Sulfate results in increased apoptotic process], in Intestines, Epithelial Cells (PMID 31676321)
- Dextran Sulfate results in increased apoptotic process, in Intestines, Epithelial Cells (PMID 31676321)
- Dextran Sulfate results in increased apoptotic process, in Colon (PMID 34964214, 38583725)
- Dextran Sulfate results in increased apoptotic process, in Habenula (PMID 37263316)
- Dextran Sulfate results in increased apoptotic process, in Hippocampus (PMID 37263316)
- Dextran Sulfate results in increased apoptotic process, in Cerebral Cortex (PMID 37263316)
- flavokawain B inhibits the reaction [Dextran Sulfate results in increased apoptotic process], in Colon (PMID 38583725)
- huanglian-jie-du decoction inhibits the reaction [Dextran Sulfate results in increased apoptotic process], in Habenula (PMID 37263316)
- Leucine inhibits the reaction [alpinetin inhibits the reaction [Dextran Sulfate results in increased apoptotic process]], in Intestines, Epithelial Cells (PMID 31676321)
- [Streptozocin co-treated with Dextran Sulfate] results in increased apoptotic process, in Colon (PMID 34964214)
- Dextran Sulfate affects blood circulation, in Intestinal Mucosa (PMID 19645018)
- Dextran Sulfate affects carbohydrate metabolic process, in Testis (PMID 35093514)
- [Dextran Sulfate affects carbohydrate metabolic process] which results in increased abundance of ribulose 5-phosphate, in Testis (PMID 35093514)
- Dextran Sulfate affects carboxylic acid metabolic process, in Testis (PMID 35093514)
- [Dextran Sulfate affects carboxylic acid metabolic process] which results in decreased abundance of oxeladin, in Testis (PMID 35093514)
- [Dextran Sulfate affects regulation of catalase activity] which results in decreased catalase activity, in Colon (PMID 31737179)
- Qingdai compound inhibits the reaction [[Dextran Sulfate affects regulation of catalase activity] which results in decreased catalase activity], in Colon (PMID 31737179)
- 2-(1'H-indole-3'-carbonyl)thiazole-4-carboxylic acid methyl ester inhibits the reaction [Dextran Sulfate results in decreased CD4-positive, alpha-beta T cell proliferation], in Spleen (PMID 29672155)
- 2-(1'H-indole-3'-carbonyl)thiazole-4-carboxylic acid methyl ester inhibits the reaction [Dextran Sulfate results in increased CD4-positive, alpha-beta T cell proliferation], in Intestines, Lymph Nodes (PMID 29672155)
- 2-(1'H-indole-3'-carbonyl)thiazole-4-carboxylic acid methyl ester inhibits the reaction [Dextran Sulfate results in increased CD4-positive, alpha-beta T cell proliferation], in Colon, Mucous Membrane (PMID 29672155)
- Dextran Sulfate results in decreased CD4-positive, alpha-beta T cell proliferation, in Spleen (PMID 29672155)
- Dextran Sulfate results in increased CD4-positive, alpha-beta T cell proliferation, in Intestines, Lymph Nodes (PMID 29672155)
- Dextran Sulfate results in increased CD4-positive, alpha-beta T cell proliferation, in Colon, Mucous Membrane (PMID 29672155)
- Dextran Sulfate results in decreased CD8-positive, alpha-beta T cell proliferation, in Intestines, Lymph Nodes (PMID 29672155)
- [Cadmium co-treated with Dextran Sulfate] results in increased cell death, in Intestines, Goblet Cells (PMID 32711312)
- Dextran Sulfate results in increased cell death, in Colon, Goblet Cells (PMID 27995407)
- Dextran Sulfate results in increased cell death, in Ileum, Goblet Cells (PMID 27995407)
- Dextran Sulfate results in increased cell death, in Intestines, Goblet Cells (PMID 32711312)
- HU 211 inhibits the reaction [Dextran Sulfate results in increased cell death], in Colon, Goblet Cells (PMID 27995407)
- HU 211 inhibits the reaction [Dextran Sulfate results in increased cell death], in Ileum, Goblet Cells (PMID 27995407)
- TLR4 protein affects the reaction [Dextran Sulfate results in increased cell death], in Ileum, Goblet Cells (PMID 27995407)
- Benzo(a)pyrene inhibits the reaction [Dextran Sulfate results in increased cell population proliferation], in Colon, Epithelial Cells (PMID 34998820)
- CEP 33779 inhibits the reaction [[Dextran Sulfate co-treated with Azoxymethane] results in increased cell population proliferation], in Colon (PMID 22334590)
- [Dextran Sulfate co-treated with Azoxymethane] results in increased cell population proliferation, in Colon (PMID 22334590)
- Dextran Sulfate results in increased cell population proliferation, in Colon, Epithelial Cells (PMID 34998820)
- [triclocarban co-treated with Dextran Sulfate] results in increased cell population proliferation, in Colon (PMID 37385329)
- Dextran Sulfate inhibits the reaction [[Benzo(a)pyrene results in increased cellular response to DNA damage stimulus] which results in increased abundance of benzo(a)pyrene-DNA adduct], in Colon (PMID 34998820)
- Dextran Sulfate promotes the reaction [[Benzo(a)pyrene results in increased cellular response to DNA damage stimulus] which results in increased abundance of benzo(a)pyrene-DNA adduct], in Duodenum (PMID 34998820)
- Dextran Sulfate affects cinnamic acid metabolic process, in Testis (PMID 35093514)
- [Dextran Sulfate affects cinnamic acid metabolic process] which results in decreased abundance of cinnamic acid, in Testis (PMID 35093514)
- Dextran Sulfate affects citrate metabolic process, in Testis (PMID 35093514)
- [Dextran Sulfate affects citrate metabolic process] which results in decreased abundance of 2-methylcitric acid, in Testis (PMID 35093514)
- Dextran Sulfate affects creatine metabolic process, in Colon (PMID 37385329)
- [Dextran Sulfate affects creatine metabolic process] which results in decreased abundance of Creatine, in Colon (PMID 37385329)
- Dextran Sulfate affects cysteine metabolic process, in Testis (PMID 35093514)
- [Dextran Sulfate affects cysteine metabolic process] which results in decreased abundance of bucillamine, in Testis (PMID 35093514)
- 2-(1'H-indole-3'-carbonyl)thiazole-4-carboxylic acid methyl ester inhibits the reaction [Dextran Sulfate results in decreased dendritic cell proliferation], in Intestines, Lymph Nodes (PMID 29672155)
- 2-(1'H-indole-3'-carbonyl)thiazole-4-carboxylic acid methyl ester inhibits the reaction [Dextran Sulfate results in decreased dendritic cell proliferation], in Colon, Mucous Membrane (PMID 29672155)
- Dextran Sulfate results in decreased dendritic cell proliferation, in Intestines, Lymph Nodes (PMID 29672155)
- Dextran Sulfate results in decreased dendritic cell proliferation, in Colon, Mucous Membrane (PMID 29672155)
- Dextran Sulfate affects deoxyadenosine metabolic process, in Testis (PMID 35093514)
- [Dextran Sulfate affects deoxyadenosine metabolic process] which results in decreased abundance of 5'-methylthioadenosine, in Testis (PMID 35093514)
- daphnetin inhibits the reaction [[Dextran Sulfate results in increased detection of oxidative stress] which results in increased abundance of Malondialdehyde], in Colon (PMID 37209277)
- Dextran Sulfate results in increased detection of oxidative stress, in Colon (PMID 36577154, 37209277)
- [Dextran Sulfate results in increased detection of oxidative stress] which results in decreased abundance of Glutathione, in Colon (PMID 36577154)
- [Dextran Sulfate results in increased detection of oxidative stress] which results in increased abundance of Malondialdehyde, in Colon (PMID 37209277)
- [Dextran Sulfate results in increased detection of oxidative stress] which results in increased abundance of Nitrites, in Colon (PMID 36577154)
- nuciferine inhibits the reaction [[Dextran Sulfate results in increased detection of oxidative stress] which results in decreased abundance of Glutathione], in Colon (PMID 36577154)
- nuciferine inhibits the reaction [[Dextran Sulfate results in increased detection of oxidative stress] which results in increased abundance of Nitrites], in Colon (PMID 36577154)
- Dextran Sulfate affects detection of symbiotic bacterium, in Lower Gastrointestinal Tract (PMID 35894244)
- isomaltulose affects the reaction [Dextran Sulfate affects detection of symbiotic bacterium], in Lower Gastrointestinal Tract (PMID 35894244)
- ABCB1A protein affects the reaction [[Dextran Sulfate co-treated with 2-amino-1-methyl-6-phenylimidazo(4,5-b)pyridine] results in increased detection of tumor cell], in Colon (PMID 30701287)
- ABCB1B protein affects the reaction [[Dextran Sulfate co-treated with 2-amino-1-methyl-6-phenylimidazo(4,5-b)pyridine] results in increased detection of tumor cell], in Colon (PMID 30701287)
- ABCC2 protein affects the reaction [[Dextran Sulfate co-treated with 2-amino-1-methyl-6-phenylimidazo(4,5-b)pyridine] results in increased detection of tumor cell], in Colon (PMID 30701287)
- ABCC3 protein affects the reaction [[Dextran Sulfate co-treated with 2-amino-1-methyl-6-phenylimidazo(4,5-b)pyridine] results in increased detection of tumor cell], in Colon (PMID 30701287)
- ABCG2 protein affects the reaction [[Dextran Sulfate co-treated with 2-amino-1-methyl-6-phenylimidazo(4,5-b)pyridine] results in increased detection of tumor cell], in Colon (PMID 30701287)
- [APC protein affects the susceptibility to Dextran Sulfate] which affects detection of tumor cell, in Colon (PMID 26262998)
- [Dextran Sulfate co-treated with 2-amino-1-methyl-6-phenylimidazo(4,5-b)pyridine] results in increased detection of tumor cell, in Colon (PMID 30701287)
- resorcinol inhibits the reaction [[APC protein affects the susceptibility to Dextran Sulfate] which affects detection of tumor cell], in Colon (PMID 26262998)
- Dextran Sulfate affects diterpenoid metabolic process, in Testis (PMID 35093514)
- [Dextran Sulfate affects diterpenoid metabolic process] which results in decreased abundance of steviol, in Testis (PMID 35093514)
- Dextran Sulfate results in decreased establishment of endothelial intestinal barrier, in Intestines, Mucous Membrane (PMID 35894244)
- isomaltulose inhibits the reaction [Dextran Sulfate results in decreased establishment of endothelial intestinal barrier], in Intestines, Mucous Membrane (PMID 35894244)
- [Streptozocin co-treated with Dextran Sulfate] affects estrogen metabolic process, in Serum (PMID 34964214)
- [[Streptozocin co-treated with Dextran Sulfate] affects estrogen metabolic process] which results in decreased abundance of Estradiol, in Serum (PMID 34964214)
- Dextran Sulfate results in decreased exploration behavior (PMID 37263316)
- huanglian-jie-du decoction inhibits the reaction [Dextran Sulfate results in decreased exploration behavior] (PMID 37263316)
- Chlorpyrifos promotes the reaction [Dextran Sulfate affects feeding behavior] (PMID 31226429)
- Dextran Sulfate affects feeding behavior (PMID 31226429)
- Dextran Sulfate affects gamma-aminobutyric acid metabolic process, in Testis (PMID 35093514)
- [Dextran Sulfate affects gamma-aminobutyric acid metabolic process] which results in increased abundance of pivagabine, in Testis (PMID 35093514)
- Dextran Sulfate affects glutamine metabolic process, in Testis (PMID 35093514)
- [Dextran Sulfate affects glutamine metabolic process] which results in decreased abundance of aceglutamide, in Testis (PMID 35093514)
- 4-methylesculetin inhibits the reaction [Dextran Sulfate results in decreased glutathione biosynthetic process], in Colon (PMID 29217385)
- celastrol inhibits the reaction [Dextran Sulfate results in decreased glutathione biosynthetic process], in Colon (PMID 24384223)
- Dexamethasone inhibits the reaction [Dextran Sulfate results in decreased glutathione biosynthetic process], in Colon (PMID 25448682)
- Dextran Sulfate results in decreased glutathione biosynthetic process, in Colon (PMID 24384223, 25448682, 27125760)
- fraxinellone inhibits the reaction [Dextran Sulfate results in decreased glutathione biosynthetic process], in Colon (PMID 25448682)
- mangiferin inhibits the reaction [Dextran Sulfate results in decreased glutathione biosynthetic process], in Colon (PMID 27125760)
- biochanin A inhibits the reaction [[Dextran Sulfate affects glutathione metabolic process] which results in decreased abundance of Glutathione], in Colon (PMID 38764152)
- Dextran Sulfate affects glutathione metabolic process, in Testis (PMID 28421826)
- Dextran Sulfate affects glutathione metabolic process, in Colon (PMID 38764152)
- [Dextran Sulfate affects glutathione metabolic process] which results in decreased abundance of Glutathione, in Testis (PMID 28421826)
- [Dextran Sulfate affects glutathione metabolic process] which results in decreased abundance of Glutathione, in Colon (PMID 38764152)
- Dextran Sulfate results in increased glutathione metabolic process, in Colon (PMID 26190278)
- [Dextran Sulfate results in increased glutathione metabolic process] which results in decreased abundance of Glutathione, in Colon (PMID 26190278)
- geraniol inhibits the reaction [Dextran Sulfate results in increased glutathione metabolic process], in Colon (PMID 26190278)
- geraniol inhibits the reaction [[Dextran Sulfate results in increased glutathione metabolic process] which results in decreased abundance of Glutathione], in Colon (PMID 26190278)
- gingerol inhibits the reaction [[Dextran Sulfate affects glutathione metabolic process] which results in decreased abundance of Glutathione], in Testis (PMID 28421826)
- Sulfasalazine inhibits the reaction [[Dextran Sulfate affects glutathione metabolic process] which results in decreased abundance of Glutathione], in Testis (PMID 28421826)
- Sulfasalazine inhibits the reaction [[Dextran Sulfate affects glutathione metabolic process] which results in decreased abundance of Glutathione], in Colon (PMID 38764152)
- asperuloside inhibits the reaction [Dextran Sulfate results in decreased glutathione peroxidase activity], in Colon (PMID 33974900)
- Cholecalciferol inhibits the reaction [Dextran Sulfate results in decreased glutathione peroxidase activity], in Colon (PMID 33974900)
- [Dextran Sulfate affects regulation of glutathione peroxidase activity] which results in decreased glutathione peroxidase activity, in Colon (PMID 31737179)
- Dextran Sulfate results in decreased glutathione peroxidase activity, in Colon (PMID 33974900)
- Dextran Sulfate results in decreased glutathione peroxidase activity, in Testis (PMID 28421826)
- gingerol inhibits the reaction [Dextran Sulfate results in decreased glutathione peroxidase activity], in Testis (PMID 28421826)
- Qingdai compound inhibits the reaction [[Dextran Sulfate affects regulation of glutathione peroxidase activity] which results in decreased glutathione peroxidase activity], in Colon (PMID 31737179)
- Sulfasalazine inhibits the reaction [Dextran Sulfate results in decreased glutathione peroxidase activity], in Testis (PMID 28421826)
- celastrol inhibits the reaction [Dextran Sulfate results in decreased glutathione transferase activity], in Colon (PMID 24384223)
- Dextran Sulfate results in decreased glutathione transferase activity, in Colon (PMID 24384223)
- Dextran Sulfate affects guanine metabolic process, in Testis (PMID 35093514)
- [Dextran Sulfate affects guanine metabolic process] which results in decreased abundance of 8-hydroxyguanine, in Testis (PMID 35093514)
- Dextran Sulfate affects heterocycle metabolic process, in Testis (PMID 35093514)
- [Dextran Sulfate affects heterocycle metabolic process] which results in decreased abundance of 1-(14'-methylhexadecanoyl)pyrrolidine, in Testis (PMID 35093514)
- [Dextran Sulfate affects heterocycle metabolic process] which results in decreased abundance of 8-hydroxy-8-methyl-6-(2'-methylhexylidene)-1-azabicyclo(4.3.0)nonane, in Testis (PMID 35093514)
- [Dextran Sulfate affects heterocycle metabolic process] which results in increased abundance of Carticaine, in Testis (PMID 35093514)
- Dextran Sulfate affects hexachlorocyclohexane metabolic process, in Testis (PMID 35093514)
- [Dextran Sulfate affects hexachlorocyclohexane metabolic process] which results in increased abundance of beta-hexachlorocyclohexane, in Testis (PMID 35093514)
- Dextran Sulfate affects histidine metabolic process, in Testis (PMID 35093514)
- [Dextran Sulfate affects histidine metabolic process] which results in decreased abundance of Ergothioneine, in Testis (PMID 35093514)
- Dextran Sulfate affects host-mediated regulation of intestinal microbiota composition, in Feces (PMID 35909691)
- nuciferine inhibits the reaction [Dextran Sulfate affects host-mediated regulation of intestinal microbiota composition], in Feces (PMID 35909691)
- Dextran Sulfate affects hydrogen peroxide metabolic process, in Testis (PMID 28421826)
- [Dextran Sulfate affects hydrogen peroxide metabolic process] which results in increased abundance of Hydrogen Peroxide, in Testis (PMID 28421826)
- gingerol inhibits the reaction [[Dextran Sulfate affects hydrogen peroxide metabolic process] which results in increased abundance of Hydrogen Peroxide], in Testis (PMID 28421826)
- Sulfasalazine inhibits the reaction [[Dextran Sulfate affects hydrogen peroxide metabolic process] which results in increased abundance of Hydrogen Peroxide], in Testis (PMID 28421826)
- [Dextran Sulfate results in increased positive regulation of protein serine/threonine kinase activity] which results in increased IkappaB kinase activity, in Colon (PMID 32272095)
- Erianin inhibits the reaction [[Dextran Sulfate results in increased positive regulation of protein serine/threonine kinase activity] which results in increased IkappaB kinase activity], in Colon (PMID 32272095)
